forsythoside B
Homo sapiens, Comparative Toxicogenomics Database, MeSH C552409

Forsythoside B results in decreased expression of protein:
- BACH1 (PMID 22735309)

Forsythoside B results in increased expression of mRNA:
- HMOX1 (PMID 22735309)

Forsythoside B results in increased expression of protein:
- HMOX1 (PMID 22735309)

Interactions in context:
- forsythoside B inhibits the reaction [IL1B protein results in increased expression of BAX protein] (PMID 37943572)
- forsythoside B inhibits the reaction [IL1B protein results in decreased expression of BCL2 protein] (PMID 37943572)
- 6-chloro-2,3,4,9-tetrahydro-1H-carbazole-1-carboxamide inhibits the reaction [forsythoside B inhibits the reaction [TNF protein results in increased expression of CASP1 protein]] (PMID 38471628)
- forsythoside B inhibits the reaction [IL1B protein results in increased cleavage of CASP1 protein] (PMID 37943572)
- forsythoside B inhibits the reaction [TNF protein results in increased expression of CASP1 protein] (PMID 38471628)
- forsythoside B inhibits the reaction [IL1B protein results in increased cleavage of CASP3 protein] (PMID 37943572)
- 6-chloro-2,3,4,9-tetrahydro-1H-carbazole-1-carboxamide inhibits the reaction [forsythoside B inhibits the reaction [TNF protein results in increased expression of GSDMD protein]] (PMID 38471628)
- forsythoside B inhibits the reaction [TNF protein results in increased expression of GSDMD protein] (PMID 38471628)
- forsythoside B inhibits the reaction [IL1B protein results in increased expression of and affects the localization of HMGB1 protein] (PMID 37943572)
- forsythoside B inhibits the reaction [IL1B protein results in increased expression of HMGB1 mRNA] (PMID 37943572)
- forsythoside B inhibits the reaction [IL1B protein results in decreased expression of HMOX1 protein] (PMID 37943572)
- 6-chloro-2,3,4,9-tetrahydro-1H-carbazole-1-carboxamide inhibits the reaction [forsythoside B inhibits the reaction [TNF protein results in increased expression of IL1B protein]] (PMID 38471628)
- forsythoside B inhibits the reaction [IL1B protein results in decreased expression of NFE2L2 protein] (PMID 37943572)
- forsythoside B inhibits the reaction [IL1B protein results in increased expression of IL6 mRNA] (PMID 37943572)
- forsythoside B inhibits the reaction [IL1B protein results in increased expression of KEAP1 protein] (PMID 37943572)
- forsythoside B inhibits the reaction [IL1B protein results in increased expression of MYD88 protein] (PMID 37943572)
- forsythoside B inhibits the reaction [IL1B protein results in increased expression of NLRP3 protein] (PMID 37943572)
- forsythoside B inhibits the reaction [IL1B protein results in increased expression of PYCARD protein] (PMID 37943572)
- forsythoside B inhibits the reaction [IL1B protein results in increased expression of TLR4 protein] (PMID 37943572)
- forsythoside B inhibits the reaction [IL1B protein results in increased expression of TNF mRNA] (PMID 37943572)
- forsythoside B inhibits the reaction [IL1B protein results in increased phosphorylation of and affects the localization of RELA protein] (PMID 37943572)
- forsythoside B inhibits the reaction [TNF protein results in increased expression of IL1B protein] (PMID 38471628)
- forsythoside B results in increased activity of and affects the localization of NFE2L2 protein (PMID 22735309)
- 6-chloro-2,3,4,9-tetrahydro-1H-carbazole-1-carboxamide inhibits the reaction [forsythoside B inhibits the reaction [TNF protein results in increased expression of NLRP3 protein]] (PMID 38471628)
- forsythoside B inhibits the reaction [TNF protein results in increased expression of NLRP3 protein] (PMID 38471628)
- 6-chloro-2,3,4,9-tetrahydro-1H-carbazole-1-carboxamide inhibits the reaction [forsythoside B inhibits the reaction [TNF protein results in increased phosphorylation of RELA protein]] (PMID 38471628)
- forsythoside B inhibits the reaction [TNF protein results in increased phosphorylation of RELA protein] (PMID 38471628)
- 6-chloro-2,3,4,9-tetrahydro-1H-carbazole-1-carboxamide inhibits the reaction [forsythoside B inhibits the reaction [TNF protein results in decreased expression of SIRT1 protein]] (PMID 38471628)
- forsythoside B inhibits the reaction [TNF protein results in decreased expression of SIRT1 protein] (PMID 38471628)

Effects on cell and tissue processes:
- 6-chloro-2,3,4,9-tetrahydro-1H-carbazole-1-carboxamide inhibits the reaction [forsythoside B inhibits the reaction [TNF protein results in increased apoptotic process]], in Coronary Vessels, Endothelial Cells, Cell Line (PMID 38471628)
- forsythoside B inhibits the reaction [3-(4-methylphenylsulfonyl)-2-propenenitrile inhibits the reaction [IL1B protein results in increased apoptotic process]], in Cartilage, Articular, Chondrocytes (PMID 37943572)
- forsythoside B inhibits the reaction [IL1B protein results in increased apoptotic process], in Cartilage, Articular, Chondrocytes (PMID 37943572)
- forsythoside B inhibits the reaction [TNF protein results in increased apoptotic process], in Coronary Vessels, Endothelial Cells, Cell Line (PMID 38471628)
- forsythoside B inhibits the reaction [IL1B protein results in decreased cellular metabolic process], in Cartilage, Articular, Chondrocytes (PMID 37943572)
- forsythoside B inhibits the reaction [IL1B protein results in increased detection of oxidative stress], in Cartilage, Articular, Chondrocytes (PMID 37943572)
- forsythoside B inhibits the reaction [[IL1B protein results in increased detection of oxidative stress] which results in decreased abundance of Glutathione], in Cartilage, Articular, Chondrocytes (PMID 37943572)
- forsythoside B inhibits the reaction [[IL1B protein results in increased detection of oxidative stress] which results in increased abundance of Malondialdehyde], in Cartilage, Articular, Chondrocytes (PMID 37943572)
- 6-chloro-2,3,4,9-tetrahydro-1H-carbazole-1-carboxamide inhibits the reaction [forsythoside B inhibits the reaction [TNF protein results in increased lactate dehydrogenase activity]], in Coronary Vessels, Endothelial Cells, Cell Line (PMID 38471628)
- forsythoside B inhibits the reaction [TNF protein results in increased lactate dehydrogenase activity], in Coronary Vessels, Endothelial Cells, Cell Line (PMID 38471628)
- 6-chloro-2,3,4,9-tetrahydro-1H-carbazole-1-carboxamide inhibits the reaction [forsythoside B inhibits the reaction [TNF protein results in increased positive regulation of pyroptosis]], in Coronary Vessels, Endothelial Cells, Cell Line (PMID 38471628)
- forsythoside B inhibits the reaction [TNF protein results in increased positive regulation of pyroptosis], in Coronary Vessels, Endothelial Cells, Cell Line (PMID 38471628)
